BP 2-94
organism not stated, Comparative Toxicogenomics Database, MeSH C106714

Interactions in context:
- BP 2-94 metabolite binds to and results in increased activity of HRH3 protein (PMID 15506549)
